Mechanism of Torso signal transduction
Functions and Mechanisms of Receptor Tyrosine Kinase Torso Signaling: Lessons From Drosophila Embryonic Terminal Development. Willis X. Li. Dev Dyn. ;232(3):656-672. PMC3092428, F4

Mechanism of Torso signal transduction. Ligand (Trunk) binding triggers dimerization and autophosphorylation of Torso on multiple tyrosine residues. Phosphotyrosines located in the activation loop of the tyrosine kinase domain are essential for Torso enzymatic activity. Phosphotyrosines located outside of the kinase domain serve to recruit Csw and possibly DSHC and other adaptors or SH2-containing signaling molecules, which may include STAT92E. The adaptor molecules redundantly or synergistically recruit Son of Sevenless (Sos) to the membrane. Sos converts GDP-Ras1 to GTP-Ras1, linking Torso activation to the Ras1/Draf/Dsor1/Rolled signaling cassette. In addition, Torso is able to activate Draf by means of a Ras1-independent pathway (dashed line 1), and Ras1 plays a role in activating an unknown Draf activator (dashed line 2) in addition to binding to Draf. Thus, multiple signaling routes originating from Torso can converge on the Draf kinase, leading to expression of downstream target genes. In the posterior terminal region, Torso signaling induces target gene tailless (tll) and huckebein (hkb) mainly by derepression, counteracting repressor complexes, including Capicua (Cic) and Groucho (Gro) and possibly other proteins that bind to the regulatory regions of tll and hkb. Gro is a conserved transcription repressor that is recruited to specific genes by its DNA-binding partner Cic. After relief of repression, the expression of tll and hkb depends on participation of transcription activators that may or may not require input from Torso signaling. Gene regulation by Torso in the anterior terminal region is more complex (see text for detail) and is not depicted in this schematic drawing.

Candidate Drosophila melanogaster genes, from OCR of the figure and alias matching: dos, csw, Sos, Stat92E, hkb, gro, cic
